A glycan

Properties:
Mass: 908.7
Composition: (Man)5 (P)1

The glycan described above: (Man)5 (P)1
KEGG glycan G12254

Cross-references:
CCSD
GlyTouCan: G80784ZM
JCGGDB: JCGG-STR015910
